ropinirole
Rattus norvegicus, Comparative Toxicogenomics Database, MeSH C046649

Ropinirole results in decreased expression of mRNA:
- Egr1 (PMID 20452347)

Interactions in context:
- ropinirole inhibits the reaction [1-Methyl-4-phenyl-1,2,3,6-tetrahydropyridine results in decreased activity of CAT protein] (PMID 25053526)
- ropinirole promotes the reaction [Ceftriaxone inhibits the reaction [1-Methyl-4-phenyl-1,2,3,6-tetrahydropyridine results in decreased activity of CAT protein]] (PMID 25053526)
- ropinirole inhibits the reaction [1-Methyl-4-phenyl-1,2,3,6-tetrahydropyridine results in increased expression of IL1B protein] (PMID 25053526)
- ropinirole promotes the reaction [Ceftriaxone inhibits the reaction [1-Methyl-4-phenyl-1,2,3,6-tetrahydropyridine results in increased expression of IL1B protein]] (PMID 25053526)
- ropinirole inhibits the reaction [1-Methyl-4-phenyl-1,2,3,6-tetrahydropyridine results in increased expression of TNF protein] (PMID 25053526)
- ropinirole promotes the reaction [Ceftriaxone inhibits the reaction [1-Methyl-4-phenyl-1,2,3,6-tetrahydropyridine results in increased expression of TNF protein]] (PMID 25053526)

Effects on cell and tissue processes:
- ropinirole inhibits the reaction [1-Methyl-4-phenyl-1,2,3,6-tetrahydropyridine results in increased detection of oxidative stress], in Brain (PMID 25053526)
- ropinirole promotes the reaction [Ceftriaxone inhibits the reaction [1-Methyl-4-phenyl-1,2,3,6-tetrahydropyridine results in increased detection of oxidative stress]], in Brain (PMID 25053526)
- ropinirole inhibits the reaction [1-Methyl-4-phenyl-1,2,3,6-tetrahydropyridine results in decreased glutathione biosynthetic process], in Brain (PMID 25053526)
- ropinirole promotes the reaction [Ceftriaxone inhibits the reaction [1-Methyl-4-phenyl-1,2,3,6-tetrahydropyridine results in decreased glutathione biosynthetic process]], in Brain (PMID 25053526)
